Transcriptome Profiling of Bovine Milk Oligosaccharide Metabolism Genes Using RNA-Sequencing
Transcriptome Profiling of Bovine Milk Oligosaccharide Metabolism Genes Using RNA-Sequencing. Saumya Wickramasinghe, et al. PLoS One. 2011;6(4):e18895. PMC3081824, Figure 5

Genes encoding enzymes in fucose synthesis, conjugation and breakdown are depicted in the boxes. The two pathways of fucose synthesis occur in the cytosol. The synthesized GDP-L-fucose is transported to Golgi where they are conjugated with carbohydrates and modified in the Golgi apparatus. These fucosylated conjugates are cleaved by fucosidases. The genes expressed in Holstein milk are underlined. Among the expressed genes only TSTA3, GMDS and FUT5 (marked with an asterisk) had a higher expression in the transition milk. The expression of FUK was similar in the two stages. All other genes had higher expression in late lactation.

Automatic matches of the figure's words to Homo sapiens gene names (unchecked): FUT1, FUT2, FUT4, FUT5, FUT8, FPGT, SLC35C1, FUT9, POFUT3, POFUT4, POFUT1, POFUT2, GMDS, FUCA1, FUCA2
